An apoptotic cell death induced by M
Mycoplasma ovipneumoniae induces sheep airway epithelial cell apoptosis through an ERK signalling-mediated mitochondria pathway. Yanan Li, et al. BMC Microbiol. 2016;16:222. PMC5035462, F8

Schematic diagram of an apoptotic cell death induced by M. ovipneumoniae infection via signalling pathways converging at mitochondria. An infection of M. ovipneumoniae generated ROS triggers the activation of ERK signalling of sheep airway epithelial cells, which induce cell apoptosis through an ERK signalling-mediated mitochondria pathway

Candidate Mus musculus genes, from OCR of the figure and alias matching: C3, ras, Bad
